UDP-alpha-D-glucose:delphinidin-3-O-glucoside 2''-O-glucosyltransferase
KEGG reaction R07879

[Equation]
Delphinidin 3-O-glucoside + UDP-glucose <=> Delphinidin 3-O-sophoroside + UDP

[Compounds]
  UDP (C00015, C9H14N2O12P2)
  UDP-glucose (C00029, C15H24N2O17P2)
  Delphinidin 3-O-glucoside (C12138, C21H21O12)
  Delphinidin 3-O-sophoroside (C16307, C27H31O17)

[Substrate-product pairs]
  UDP / UDP-glucose (RC00005)
  Delphinidin 3-O-glucoside / Delphinidin 3-O-sophoroside (RC00049)

[Pathways]
  Anthocyanin biosynthesis (map00942)

[Enzymes]
  anthocyanidin 3-O-glucoside 2''-O-glucosyltransferase (EC 2.4.1.297)

[Orthologs]
  anthocyanidin 3-O-glucoside 2''-O-glucosyltransferase (K12933)
